Tifab: innate immunity interactions
Curated in InnateDB. Organism: Mus musculus.

Tifab interacts with Irf8 (physical association; Tifab dna). chromatin immunoprecipitation array, macrophage, ascites, PMID 21731497